Organism: Pseudomonadaceae
Source: RegPrecise 3
Regulator type: RNA regulatory element
Genomes: Azotobacter vinelandii AvOP (3 genes); Pseudomonas putida KT2440 (1 genes); Pseudomonas aeruginosa PAO1 (3 genes); Pseudomonas fluorescens Pf-5 (1 genes); Pseudomonas syringae pv. tomato str. DC3000 (1 genes); Pseudomonas stutzeri A1501 (3 genes); Pseudomonas entomophila L48 (1 genes); Pseudomonas mendocina ymp (3 genes)

Regulated gene orthologs, most conserved first:
- ribE2 (Riboflavin synthase alpha chain (EC 2.5.1.9)): 4 of 8 genomes (Avin_06730, PA4055, PST_0836, Pmen_3856)
- ribBA (3,4-dihydroxy-2-butanone 4-phosphate synthase / GTP cyclohydrolase II (EC 3.5.4.25)): 4 of 8 genomes (Avin_06740, PA4054, PST_0837, Pmen_3855)
- ribH (6,7-dimethyl-8-ribityllumazine synthase (EC 2.5.1.9)): 4 of 8 genomes (Avin_06750, PA4053, PST_0838, Pmen_3854)
- ribB (3,4-dihydroxy-2-butanone 4-phosphate synthase): 2 of 8 genomes (PP0530, PSEEN0609)
- ribH2 (6,7-dimethyl-8-ribityllumazine synthase (EC 2.5.1.9)): 2 of 8 genomes (PFL_4508, PSPTO1839)

Regulog: FMN - Pseudomonadaceae
Biological process: Riboflavin biosynthesis
Effector: Flavin mononucleotide
Regulator family: RF00050
